# MERTK (MER proto-oncogene, tyrosine kinase)

Organism: Homo sapiens
Source: iPTMnet

Substrates (phosphorylation sites) (1):
- MERTK (MER proto-oncogene, tyrosine kinase): Y749 (HPRD); Y753 (HPRD); Y754 (HPRD); Y749 (neXtProt); Y753 (neXtProt); Y754 (neXtProt); Y872 (neXtProt); Y749 (SIGNOR); Y753 (SIGNOR); Y754 (SIGNOR); Y749 (UniProt); Y753 (UniProt); Y754 (UniProt); PMID 8702477, 18039660
